Organism: Rattus norvegicus

Receptors in cell-cell communication lists:
Cd2 (T-cell surface antigen CD2): listed by ConnectomeDB2025; PMID 12356317, 18287277
Cd244l1: listed by ConnectomeDB2025; inferred from the human pair; PMID 15870174

Ligand: Cd48
Protein name: CD48 antigen